Cardioprotective mechanism of catalpol in diabetic cardiomyopathy
Molecular and Biochemical Pathways of Catalpol in Alleviating Diabetes Mellitus and Its Complications. Subrat Kumar Bhattamisra, et al. Biomolecules. 2021 Feb;11(2):323. PMC7924042, F8

Cardioprotective mechanism of catalpol in diabetic cardiomyopathy. Under hyperglycemia, the production of AGE is increased, leading to activation of AGE–RAGE signaling pathway with increased ROS production and activation of NF-κB. IκBα acts as an inhibitor of NF-κB, which is able to inhibit apoptosis. Nuclear translocation of NF-κB binds to Neat 1 promoter. Neat 1 then inhibits expression of miR140-50; this then stimulates expression of HDAC4. As a result, apoptosis occurs with downregulation of Bcl-2 and upregulation of Bax and Casp-3. Catalpol has been shown to inhibit apoptosis in in vivo studies, where expression of Neat 1 is inhibited, leading to increased expression of HDAC4. Hence, there is increased upregulation of Bcl-2 and downregulation of Bax and Casp-3. In in vitro studies, catalpol has shown decreased production of ROS, which then decreases the activation of NF-κB. Catalpol also increased the expression of IκBα, which inhibits the activation of NF-κB. Catalpol inhibits Neat 1 expression, which causes upregulation of Bcl-2 and downregulation of Bax and Casp-3, leading to attenuation of apoptosis.

Possible Homo sapiens genes, matched automatically to the figure's text: BAX, CASP3, NEAT1, HDAC4
Possible Mus musculus genes, matched automatically to the figure's text: ras, Bax, Casp3, Neat1, Hdac4
